Organism: Homo sapiens

Regulation collected from pathway and interaction resources:
- Binding partners, no direction known: GMPPA [HINT, HPRD, HuRI, IntAct, SPIKE; PMID 33961781, 33986552, 11082198, 16189514, 25416956, 31515488, 32296183]; [this gene product] [HINT, HPRD; PMID 33986552, 11082198]

Intercellular roles and location: intracellular

Target: GMPPB
Identifier: Q9Y5P6
Protein name: Mannose-1-phosphate guanylyltransferase catalytic subunit beta